L-alanine degradation III

Organism: Arabidopsis thaliana
Source: AraCyc 15.0

Reaction steps:
1. 2-oxoglutarate + L-alanine <=> L-glutamate + pyruvate (EC 2.6.1.2; ALANINE-AMINOTRANSFERASE-RXN)
   enzyme: alanine transaminase, encoded by AOAT1 (AT1G23310.1); Km L-alanine 4760 µM, 2-oxoglutarate 310 µM; located in peroxisome; evidence: experimental, PMID 12529529, 12631323
   enzyme: alanine transaminase, encoded by AOAT4 (AT1G17290.1); located in cytosol; evidence: computational, experimental, PMID 17319845
   enzyme: alanine transaminase, encoded by AOAT2 (AT1G70580.1); Km L-alanine 3560 µM, 2-oxoglutarate 510 µM; located in peroxisome; evidence: computational, experimental, PMID 12529529
   enzyme: L-alanine:2-oxoglutarate aminotransferase, encoded by TAA1 (AT1G70560.1); evidence: experimental, PMID 18394996
   enzyme: glutamate-pyruvate aminotransferase, encoded by AT1G17300.2; evidence: computational
   enzyme: alanine transaminase, encoded by AOAT3 (AT1G72330.3); evidence: computational

Genes (6): GGT1, AlaAT1, AOAT2, TAA1, AT1G17300, ALAAT2

Identifier: ALANINE-DEG3-PWY
Pathway class: L-alanine Degradation
Evidence: experimental
References: PMID 12529529, 12631323, 17319845

Summary:
Not much was known about alanine metabolism in plants until fairly recently. It has been shown that alanine is produced in large amounts and becomes one of the most abundant amino acids in plant roots under hypoxic conditions, and that alanine concentration decreases after the plants were returned to normal oxygen conditions. It is hypothesized that during hypoxia, alanine production maybe an effective mechanism used by plants to conserve nitrogen and carbon atoms that otherwise would be lost by anaerobic fermentation. Upon return to normal oxygen conditions, alanine degradation releases the stored nitrogen and carbon pools. 

alanine:oxoglutarate aminotransferase (AOAT) catalyzes a reversible reaction that is involved in both biosynthesis and degradation of alanine. The Arabidopsis genome has a gene family of four AOAT genes. Two of them, AOAT1 and AOAT2 (GGAT1 and GGAT2, respectively) were shown, by in vitro assay using recombinant proteins, have four aminotransferase activities, namely glutamate:glyoxylate aminotransferase, alanine:glyoxylate aminotransferase, glutamate:pyruvate aminotransferase and AOAT. The two recombinant proteins exhibited very similar Km values towards amino acid substrates glutamate and alanine, as well as the oxoacid substrates glyoxylate, pyruvate and 2-oxoglutarate. Among the four enzyme activities, glutamate:glyoxylate aminotransferase and alanine:glyoxylate aminotransferase activities were most drastically reduced in the AOAT1 knock-out plants indicating AOAT1 is primarily involved in photorespiration. In agreement with this, the enzyme is located in peroxisomes. 

AOAT3 (AlaAT2) is predicted located in the mitochondrion. AOAT4 (AlaAT1) is located in the cytosol. Expression of these genes is induced under hypoxic conditions. Comparison of the AOAT4 knock-out mutants with wild type plants for alanine concentration changes over hypoxic stress and the subsequent recovery indicated that AOAT4 is primarily involved in alanine breakdown during recovery from low oxygen stress. Alanine biosynthesis under hypoxia does not require AOAT4 activity.

The in vivo role of AOAT2 and AOAT3 is not clear.
